dgat1a, diacylglycerol O-acyltransferase 1a (Danio rerio)
=========================================================

Lipid-related gene in the LIPID MAPS Proteome Database (LMP011565). Gene ID 325875. UniProt Q6P3J0.

Synonyms: dgat1; zgc:77691; wu:fd36g11
Similarity: Belongs to the membrane-bound acyltransferase family. Sterol o-acyltransferase subfamily.
Subcellular Location: Endoplasmic reticulum membrane ; Multi-pass membrane protein .
GO function: diacylglycerol O-acyltransferase activity (IEA)
GO process: triglyceride biosynthetic process (IEA)
GO component: endoplasmic reticulum membrane (IEA); integral component of membrane (IEA)
Domains: Diacylglycerol O-acyltransferase 1; Membrane bound O-acyl transferase, MBOAT; Sterol O-acyltransferase, ACAT/DAG/ARE types